EC 2.4.1.227: undecaprenyldiphospho-muramoylpentapeptide beta-N-acetylglucosaminyltransferase (BRENDA) (part 1 of 2)
Reaction: UDP-N-acetylglucosamine + Mur2Ac(oyl-L-Ala-gamma-D-Glu-L-Lys-D-Ala-D-Ala)-diphosphoundecaprenol = UDP + GlcNAc-(1->4)-Mur2Ac(oyl-L-Ala-gamma-D-Glu-L-Lys-D-Ala-D-Ala)-diphosphoundecaprenol
Class: Transferases > Glycosyltransferases > Hexosyltransferases
Synonyms: acetylglucosaminyltransferase, uridine diphosphoacetylglucosamine-acetylmuramoylpentapeptide pyrophospholipid, gene murG enzyme, gene murG proteins, Lipid I acetylglucosaminyltransferase, MurG, MurG glycosyltransferase, MurG transferase, peptidoglycan glycosyltransferase, proteins, gene murG, translocase II, UDP-acetylglucosamine-acetylmuramoylpentapeptide pyrophospholipid acetylglucosaminyltransferase
BRENDA pathways: peptidoglycan biosynthesis
KEGG pathways: Peptidoglycan biosynthesis
MetaCyc pathways: peptidoglycan biosynthesis I (meso-diaminopimelate containing); peptidoglycan biosynthesis II (staphylococci); peptidoglycan biosynthesis III (mycobacteria); peptidoglycan biosynthesis IV (Enterococcus faecium); peptidoglycan biosynthesis V (beta-lactam resistance)

Mengin-Lecreulx, D.; Textier, L.; Rousseau, M.; van Heijenoort, J. The murG gene of Escherichia coli codes for the UDP-N-acetylglucosamine:N-acetylmuramyl-(pentapeptide) pyrophosphoryl-undecaprenol N-acetylglucosamine transferase involved in the membrane steps of peptidoglycan synthesis (1991), J. Bacteriol., 173, 4625-4636.
Organisms: Escherichia coli
Protein: strains JM83, JM109, OV2,GS58, RM4102 lysA, OV2 lysA and GS58 lysA
Natural substrates and products: UDP-N-acetylglucosamine + Mur2Ac(oyl-L-Ala-gamma-D-Glu-L-Lys-D-Ala-D-Ala)-diphosphoundecaprenol -> UDP + N-acetylglucosamine-(1-4)-Mur2Ac(oyl-L-Ala-gamma-D-Glu-L-Lys-D-Ala-D-Ala)-diphosphoundecaprenol
kcat: 0.933 s-1 for MurNAc(Nepsilon-dansylpentapeptide)-pyrophosphoryl (R,S)-alpha-dihydroheptaprenol
Specific activity: 0.000000096 µmol/min/mg (thermosensitive murG mutant strain GS58, 40°C); 0.000000336 µmol/min/mg (thermosensitive murG mutant strain GS58, 30°C); 0.0000016 µmol/min/mg (parental strain, 30°C); 0.000002 µmol/min/mg (parental strain, 40°C); 0.0000064 µmol/min/mg (murG gene under the control of the lac promotor)
Localisation: membrane
Molecular weight: 37640 Da (calculated from the nucleotide sequence, gel filtration)
Temperature optimum: 35 °C (enzyme assay)

Ha, S.; Chang, E.; Lo, M.C.; Men, H.; Park, P.; Ge, M.; Walker, S. The kinetik characterization of Escherichia coli MurG using synthetic substrate analogues (1999), J. Am. Chem. Soc., 121, 84158426.
Organisms: Escherichia coli
Protein: wild type
Substrates and products: UDP-N-acetyl-alpha-D-glucosamine + biotinylated citronellyl-lipid I -> ?; UDP-N-acetylglucosamine + citronellyl-lipid I -> UDP + N-acetylglucosamine-citronellyl-lipid I (synthetic substrate, 55-carbon undecaprenol chain replaced by the 10-carbon chain of citronellol, biotin labeled substrate)
Metals and ions: Mn2+ (activating compound)
Activators (+): Ca2+; Mg2+
Inhibitors (-): EDTA; Ni2+; Zn2+
KM: 0.036 mM for biotinylated citronellyl-lipid I (in the presence of Mn2+); 0.037 mM for biotinylated citronellyl-lipid I (in the presence of Mg2+); 0.044 mM for biotinylated citronellyl-lipid I (in the absence of additional metal ions); 0.045 mM for UDP-N-acetylglucosamine (in the absence of additional metal ions); 0.046 mM for UDP-N-acetylglucosamine (in the presence of Mn2+); 0.058 mM for UDP-N-acetylglucosamine (in the presence of Mg2+)
kcat: 0.123 s-1 for biotinylated citronellyl-lipid I (in the absence of additional metal ions); 0.267 s-1 for biotinylated citronellyl-lipid I (in the presence of Mg2+); 0.317 s-1 for biotinylated citronellyl-lipid I (in the presence of Mn2+)
Localisation: soluble (cytoplasmic fraction)
Subunits: dimer (2 * 38000, SDS-PAGE)
Molecular weight: 38000 Da (2 * 38000, SDS-PAGE); 76000 Da (gel filtration)
pH optimum: 8.3 (Hepes buffer)
Storage: 4°C, stable for at least one month
Cloning: expressed in Escherichia coli cells BL21-DE3-pLysS

Branstrom, A.A.; Midha, S.; Longley, C.B.; Han, K.; Baizman, E.R.; Axelrod, H.R. Assay for identification of inhibitors for bacterial MraY translocase or MurG transferase (2000), Anal. Biochem., 280, 315-319.
Organisms: Escherichia coli, Escherichia coli OV58-pUG18
Natural substrates and products: UDP-N-acetylglucosamine + Mur2Ac(oyl-L-Ala-gamma-D-Glu-L-Lys-D-Ala-D-Ala)-diphosphoundecaprenol -> UDP + N-acetylglucosamine-(1-4)-Mur2Ac(oyl-L-Ala-gamma-D-Glu-L-Lys-D-Ala-D-Ala)-diphosphoundecaprenol [Escherichia coli, Escherichia coli OV58-pUG18]
Inhibitors (-): ramoplanin [Escherichia coli]; tunicamycin [Escherichia coli]
Specific activity: 0.0000141 µmol/min/mg [Escherichia coli]
Localisation: membrane [Escherichia coli]
Temperature optimum: 25 °C (enzyme assay) [Escherichia coli]; 25 °C (at room temperature) [Escherichia coli]
Storage: -80°C [Escherichia coli]

Cudic, P.; Behenna, D.C.; Yu, M.K.; Kruger, R.G.; Szewczuk, L.M.; McCafferty, D.G. Synthesis of P1-citronellyl-P2-alpha-D-pyranosyl pyrophosphates as potential substrates for the E. coli undecaprenyl-pyrophosphoryl-N-acetylglucoseaminyl transferase MurG (2001), Bioorg. Med. chem. Lett., 11, 3107-3110.
Organisms: Escherichia coli
Substrates and products: MurG requires substrates containing an intact amide between the muramyl lactyl ether side-chain and the pentapeptide; no substrates: P1-citronellyl-P2-alpha-D-glucosyl pyrophosphate, P1-citronellyl-P2-alpha-D-N-acetylglucoseaminyl pyrophosphate, P1-citronellyl-P2-alpha-D-N-acetylmuramyl pyrophosphate; UDP-N-acetylglucosamine + citronellyl-lipid I -> UDP + N-acetylglucosamine-citronellyl-lipid I (undecaprenol replaced with a citronellol group)
Activators (+): Mg2+
Localisation: soluble
Temperature optimum: 25 °C (enzyme assay)
Cloning: expressed in Escherichia coli cells BL21-DE3-pLysS

Men, H.; Park, P.; Walker, S. Substrate synthesis and activity assay for MurG (1998), J. Am. Chem. Soc., 120, 2484-2485.
Organisms: Escherichia coli
Protein: BL21-DE3-pLysS strain overexpressing MurG
Substrates and products: MurG binds significantly better to UDP than to CDP, ADP or GDP, E269 is an important residue in binding the nucleotide-sugar donor; UDP-N-acetylglucosamine + citronellyl-lipid I -> UDP + N-acetylglucosamine-citronellyl-lipid I (synthetic substrate, 55-carbon undecaprenol chain replaced by the 10-carbon chain of citronellol, biotin labeled substrate)
Activators (+): Mg2+
Cloning: expressed in Escherichia coli cells BL21-DE3-pLysS

Chen, L.; Men, H.; Ha, S.; Ye, X.Y.; Brunner, L.; Hu, Y.; Walker, S. Intrinsic lipid preferences and kinetic mechanism of Escherichia coli MuG (2002), Biochemistry, 41, 6824-6833.
Organisms: Escherichia coli
Reaction and mechanism: UDP-N-acetyl-alpha-D-glucosamine + Mur2Ac(oyl-L-Ala-gamma-D-Glu-L-Lys-D-Ala-D-Ala)-diphosphoundecaprenol = UDP + beta-D-GlcNAc-(1->4)-Mur2Ac(oyl-L-Ala-gamma-D-Glu-L-Lys-D-Ala-D-Ala)-diphosphoundecaprenol (MurG utilizes an ordered Bi Bi mechanism in which the donor binds first)
Substrates and products: MurG prefers substrates that contain lipid chains that are considerably shorter than that of the natural substrate, compounds that contain a cis-allylic double bond react faster than compounds that do not; UDP-N-acetylglucosamine + synthetic substrate analogue 2 -> ? (synthetic substrate analogue 2: a 10 carbon citronellyl derivative); UDP-N-acetylglucosamine + synthetic substrate analogue 7 -> ? (synthetic substrate analogue 7: a derivative containing a 20 carbon chain with a cis-allylic double bond)
Activators (+): Mg2+
Inhibitors (-): UDP (competitive inhibitor of UDP-GlcNAc donor, noncompetitive inhibitor of lipid I acceptor analogue)
KM: 0.053 mM for synthetic substrate analogue 7 (derivative containing a 20 carbon chain with a cis-allylic double bond); 0.553 mM for synthetic substrate analogue 2 (10 carbon citronellyl derivative)
kcat: 2.23 s-1 for synthetic substrate analogue 2 (10 carbon citronellyl derivative); 14 s-1 for synthetic substrate analogue 7 (derivative containing a 20 carbon chain with a cis-allylic double bond)
Cloning: expressed in Escherichia coli cells BL21-DE3-pLysS

Hu, Y.; Chen, L.; Ha, S.; Gross, B.; Falcone, B.; Walker, D.; Mokhtarzadeh, M.; Walker, S. Crystal structure of the MurG: UDP-GlcNAc complex reveals common structural principles of a superfamily of glycosyltransferases (2003), Proc. Natl. Acad. Sci. USA, 100, 845-849.
Organisms: Escherichia coli
Protein: murG (P17443)
Substrates and products: dUDP-N-acetyl-alpha-D-glucosamine + Mur2Ac(oyl-L-Ala-gamma-D-Glu-L-Lys-D-Ala-D-Ala)-diphosphoundecaprenol -> ?; no substrates: TDP-GlcNAc, C4 hydroxyl of UDP-GalNAc cannot form hydrogen bonds to A264 or N292
KM: 0.053 mM for UDP-GlcNAc; 0.053 mM for synthetic substrate analogue 7; 1.5 mM for 2'-dUDP-N-acetyl-alpha-D-glucosamine
kcat: 14 s-1 for synthetic substrate analogue 7
Storage: -70°C
Crystal structure: hanging-drop vapor-diffusion method, X-ray structure
Cloning: expressed in Escherichia coli cells BL21-DE3-pLysS

Auger, G.; van Heijenoort, J.; Mengin-Lecreulx, D.; Blanot, D. A MurG assay which utilises a synthetic analogue of lipid I (2003), FEMS Microbiol. Lett., 219, 115-119.
Organisms: Escherichia coli
Substrates and products: UDP-N-acetylglucosamine + MurNAc(Nepsilon-dansylpentapeptide)-pyrophosphoryl (R,S)-alpha-dihydrodecaprenol -> UDP + N-acetylglucosamine-MurNAc(Nepsilon-dansylpentapeptide)-pyrophosphoryl (R,S)-alpha-dihydrodecaprenol (very poor substrate); UDP-N-acetylglucosamine + MurNAc(Nepsilon-dansylpentapeptide)-pyrophosphoryl (R,S)-alpha-dihydroheptaprenol <=> UDP + N-acetylglucosamine-MurNAc(Nepsilon-dansylpentapeptide)-pyrophosphoryl (R,S)-alpha-dihydroheptaprenol
Activators (+): dimethyl sulfoxide; Mg2+
Inhibitors (-): methanol; trifluoroethanol
KM: 0.0028 mM for MurNAc(Nepsilon-dansylpentapeptide)-pyrophosphoryl (R,S)-alpha-dihydroheptaprenol; 0.15 mM for UDP-N-acetylglucosamine
pH optimum: 7.5
Temperature optimum: 37 °C (enzyme assay)

Ravishankar, S.; Kumar, V.P.; Chandrakala, B.; Jha, R.K.; Solapure, S.M.; De Sousa, S.M. Scintillation proximity assay for inhibitors of Escherichia coli MurG and, optionally, MraY (2005), Antimicrob. Agents Chemother., 49, 1410-1418.
Organisms: Escherichia coli
Inhibitors (-): cephalosporin C (50% inhibition at 0.014 mg/ml); nisin (50% inhibition at 0.016 mg/ml); tunicamycin (50% inhibition at 0.0003 mg/ml); Vancomycin (50% inhibition at 0.009 mg/ml)
Specific activity: high-throughput method for measurement of enzyme activity based on addititon of UDP[3H]N-acetylglucosamine to membranes in which substrtae lipid I was preformed
Names used: MurG

Liu, H.; Ritter, T.K.; Sadamoto, R.; Sears, P.S.; Wu, M.; Wong, C.H. Acceptor specificity and inhibition of the bacterial cell-wall glycosyltransferase MurG (2003), Chembiochem, 4, 603-609.
Organisms: Escherichia coli
Substrates and products: UDP-N-acetylglucosamine + lipid I -> UDP + lipid II (i.e. Mur2Ac(oyl-L-Ala-gamma-D-Glu-L-Lys-D-Ala-D-Ala)-diphosphoundecaprenol; product: i.e. N-acetylglucosamine-(1-4)-Mur2Ac(oyl-L-Ala-gamma-D-Glu-L-Lys-D-Ala-D-Ala)-diphosphoundecaprenol); UDP-N-acetylglucosamine + Mur2Ac(oyl-L-Ala-gamma-D-Glu-L-Lys-D-Ala-D-Ala)-diphospho-(6E,10E,14Z)-2,6,10,14-tetramethyl-hexadeca-2,6,10,14-tetraene -> UDP + GlcNAcbeta(1-4)Mur2Ac(oyl-L-Ala-gamma-D-Glu-L-Lys-D-Ala-D-Ala)-diphospho-(6E,10E,14Z)-2,6,10,14-tetramethyl-hexadeca-2,6,10,14-tetraene; UDP-N-acetylglucosamine + Mur2Ac(oyl-L-Ala-gamma-D-Glu-L-Lys-D-Ala-D-Ala)-diphospho-(7S)-2,7-dimethyloct-2-ene -> UDP + GlcNAcbeta(1-4)Mur2Ac(oyl-L-Ala-gamma-D-Glu-L-Lys-D-Ala-D-Ala)-diphospho-(7S)-2,7-dimethyloct-2-ene; UDP-N-acetylglucosamine + Mur2Ac(oyl-L-Ala-gamma-D-Glu-L-Lys-D-Ala-D-Ala)-diphospho-p-nitrophenol -> UDP + GlcNAcbeta(1-4)Mur2Ac(oyl-L-Ala-gamma-D-Glu-L-Lys-D-Ala-D-Ala)-diphospho-p-nitrophenol; UDP-N-acetylglucosamine + Mur2Ac(oyl-L-Ala-gamma-D-Glu-L-Lys-D-Ala-D-Ala)-diphosphobutane -> UDP + GlcNAcbeta(1-4)Mur2Ac(oyl-L-Ala-gamma-D-Glu-L-Lys-D-Ala-D-Ala)-diphosphobutane; UDP-N-acetylglucosamine + Mur2Ac(oyl-L-Ala-gamma-D-Glu-L-Lys-D-Ala-D-Ala)-diphosphododecane -> UDP + GlcNAcbeta(1-4)Mur2Ac(oyl-L-Ala-gamma-D-Glu-L-Lys-D-Ala-D-Ala)-diphosphododecane; UDP-N-acetylglucosamine + Mur2Ac(oyl-L-Ala-gamma-D-Glu-L-Lys-D-Ala-D-Ala)-diphosphoicosane -> UDP + GlcNAcbeta(1-4)Mur2Ac(oyl-L-Ala-gamma-D-Glu-L-Lys-D-Ala-D-Ala)-diphosphoicosane; UDP-N-acetylglucosamine + Mur2Ac(oyl-L-Ala-gamma-D-Glu-L-Lys-D-Ala-D-Ala)-diphosphotetradecane -> UDP + GlcNAcbeta(1-4)Mur2Ac(oyl-L-Ala-gamma-D-Glu-L-Lys-D-Ala-D-Ala)-diphosphotetradecane
Inhibitors (-): Moenomycin (50% inhibition at 0.0106 mM); N-p-chlorobiphenyl-vancomycin (50% inhibition at 0.00125 mM); NG-p-chlorobiphenyl-vancomycin (50% inhibition at 0.0214 mM); Vancomycin (50% inhibition at 0.0157 mM)
KM: continous fluorescence coupled enzyme assay method; 0.02 mM for Mur2Ac(oyl-L-Ala-gamma-D-Glu-L-Lys-D-Ala-D-Ala)-diphosphoundecaprenol (pH 7.9, 37°C); 0.022 mM for Mur2Ac(oyl-L-Ala-gamma-D-Glu-L-Lys-D-Ala-D-Ala)-diphosphobutane (pH 7.9, 37°C); 0.024 mM for Mur2Ac(oyl-L-Ala-gamma-D-Glu-L-Lys-D-Ala-D-Ala)-diphospho-p-nitrophenol (pH 7.9, 37°C); 0.029 mM for Mur2Ac(oyl-L-Ala-gamma-D-Glu-L-Lys-D-Ala-D-Ala)-diphosphododecane (pH 7.9, 37°C); 0.039 mM for Mur2Ac(oyl-L-Ala-gamma-D-Glu-L-Lys-D-Ala-D-Ala)-diphosphotetradecane (pH 7.9, 37°C); 0.047 mM for Mur2Ac(oyl-L-Ala-gamma-D-Glu-L-Lys-D-Ala-D-Ala)-diphospho-(7S)-2,7-dimethyloct-2-ene (pH 7.9, 37°C); 0.052 mM for Mur2Ac(oyl-L-Ala-gamma-D-Glu-L-Lys-D-Ala-D-Ala)-diphosphoicosane (pH 7.9, 37°C); 0.053 mM for Mur2Ac(oyl-L-Ala-gamma-D-Glu-L-Lys-D-Ala-D-Ala)-diphospho-(6E,10E,14Z)-2,6,10,14-tetramethyl-hexadeca-2,6,10,14-tetraene (pH 7.9, 37°C)
Subunits: x * 38000, SDS-PAGE
Molecular weight: 38000 Da (x * 38000, SDS-PAGE)
Purification: overexpression in Escherichia coli with His-tag
Names used: MurG

van den Brink-van der Laan, E.; Boots, J.W.P.; Spelbrink, R.E.J.; Kool, G.M.; Breukink, E.; Killian, J.A.; de Kruijff, B. Membrane interaction of the glycosyltransferase MurG: A special role for cardiolipin (2003), J. Bacteriol., 185, 3773-3779.
Organisms: Escherichia coli
Natural substrates and products: role of enzyme in peptidoglycan biosynthesis pathway
Substrates and products: UDP-N-acetylglucosamine + lipid I -> UDP + lipid II (i.e. Mur2Ac(oyl-L-Ala-gamma-D-Glu-L-Lys-D-Ala-D-Ala)-diphosphoundecaprenol; product: i.e. N-acetylglucosamine-(1-4)-Mur2Ac(oyl-L-Ala-gamma-D-Glu-L-Lys-D-Ala-D-Ala)-diphosphoundecaprenol)
Specific activity: enzyme activity is higher in vesicles containing cardiolipin than for vesicles with phosphatidylglycerol
Subunits: x * 38000, SDS-PAGE
Molecular weight: 38000 Da (x * 38000, SDS-PAGE)
Stability: additon of 20% glycerol required for storage at -20°C
Purification: when overexpressed, enzyme copurifies with lipid vesicles deriving from intracellular vesicular mebranes
Application: synthesis (overexpression of enzyme results in formation of vesicular intracellular membranes enriched in cardiolipin. Cardiolipin content of cell is about 7fold increased)
Names used: MurG

Love, K.R.; Swoboda, J.G.; Noren, C.J.; Walker, S. Enabling glycosyltransferase evolution: a facile substrate-attachment strategy for phage-display enzyme evolution (2006), Chembiochem, 7, 753-756.
Organisms: Escherichia coli
Cloning: MurG can be displayed in its active form on phage. Cloned from a pET-21a expression vector (Novagen) into the pFAB5cHis.TT.HUI phagemid vector as a fusion to the 3-end of a pelB leader sequence and the 5-end of a truncated gIII
Names used: MurG

Mohammadi, T.; Karczmarek, A.; Crouvoisier, M.; Bouhss, A.; Mengin-Lecreulx, D.; den Blaauwen, T. The essential peptidoglycan glycosyltransferase MurG forms a complex with proteins involved in lateral envelope growth as well as with proteins involved in cell division in Escherichia coli (2007), Mol. Microbiol., 65, 1106-1121.
Organisms: Escherichia coli, Escherichia coli LMC500
Natural substrates and products: UDP-N-acetylglucosamine + Mur2Ac(oyl-L-Ala-gamma-D-Glu-L-Lys-D-Ala-D-Ala)-diphosphoundecaprenol -> UDP + GlcNAc-(1-4)-Mur2Ac(oyl-L-Ala-gamma-D-Glu-L-Lys-D-Ala-D-Ala)-diphosphoundecaprenol [Escherichia coli, Escherichia coli LMC500]
Localisation: cell envelope [Escherichia coli]; inner membrane [Escherichia coli]
Molecular weight: 37800 Da (determined by SDS-PAGE and Western Blot analysis) [Escherichia coli]
Cloning: the coding sequence is amplified from the Escherichia coli K12 chromosome and cloned for expression of His-tagged MurG in JM109 cells [Escherichia coli]
Purification: native MurG is extracted from inner membrane vesicles of Escherichia coli cells, His-tagged MurG is purified by Ni-affinity chromatography using His-bind resin [Escherichia coli]
Application: biotechnology (MurG is interesting to evaluate as a potential antibiotic target, as it has no counterpart in mammalian cells) [Escherichia coli]
Names used: MurG [Escherichia coli]; peptidoglycan glycosyltransferase [Escherichia coli]

Crouvoisier, M.; Auger, G.; Blanot, D.; Mengin-Lecreulx, D. Role of the amino acid invariants in the active site of MurG as evaluated by site-directed mutagenesis (2007), Biochimie, 89, 1498-1508.
Organisms: Escherichia coli
Protein: murG (P17443)
Natural substrates and products: UDP-N-acetylglucosamine + Mur2Ac(oyl-L-Ala-gamma-D-Glu-L-Lys-D-Ala-D-Ala)-diphosphoundecaprenol -> UDP + GlcNAc-(1-4)-Mur2Ac(oyl-L-Ala-gamma-D-Glu-L-Lys-D-Ala-D-Ala)-diphosphoundecaprenol
Substrates and products: UDP-N-acetylglucosamine + MurNAc(Neta-dansylpentapeptide)-diphosphoryl (R,S-alpha-dihydroheptaprenol) -> ?
KM: 0.0028 mM for MurNAc(Neta-dansylpentapeptide)-diphosphoryl (R,S-alpha-dihydroheptaprenol) (wild-type enzyme); 0.0029 mM for MurNAc(Neta-dansylpentapeptide)-diphosphoryl (R,S-alpha-dihydroheptaprenol) (mutant R260A); 0.0042 mM for MurNAc(Neta-dansylpentapeptide)-diphosphoryl (R,S-alpha-dihydroheptaprenol) (mutant N198A); 0.0055 mM for MurNAc(Neta-dansylpentapeptide)-diphosphoryl (R,S-alpha-dihydroheptaprenol) (mutant T15A); 0.0059 mM for MurNAc(Neta-dansylpentapeptide)-diphosphoryl (R,S-alpha-dihydroheptaprenol) (mutant Y105A); 0.0071 mM for MurNAc(Neta-dansylpentapeptide)-diphosphoryl (R,S-alpha-dihydroheptaprenol) (mutant S191A); 0.0085 mM for MurNAc(Neta-dansylpentapeptide)-diphosphoryl (R,S-alpha-dihydroheptaprenol) (mutant N291A); 0.009 mM for MurNAc(Neta-dansylpentapeptide)-diphosphoryl (R,S-alpha-dihydroheptaprenol) (mutant H124A); 0.0098 mM for UDP-GlcNAc (mutant N291A); 0.011 mM for MurNAc(Neta-dansylpentapeptide)-diphosphoryl (R,S-alpha-dihydroheptaprenol) (mutant E125A); 0.012 mM for UDP-GlcNAc (mutant E125A); 0.027 mM for UDP-GlcNAc (wild-type enzyme); 0.033 mM for UDP-GlcNAc (mutant R260A); 0.038 mM for UDP-GlcNAc (mutant T15A); 0.047 mM for UDP-GlcNAc (mutant H124A); 0.05 mM for UDP-GlcNAc (mutant Y105A); 0.056 mM for UDP-GlcNAc (mutant N198A); 1.03 mM for UDP-GlcNAc (mutant S191A)
kcat: 0.001 s-1 for UDP-GlcNAc (mutant T15A); 0.0016 s-1 for UDP-GlcNAc (mutant E125A); 0.0016 s-1 for UDP-GlcNAc (mutant H124A); 0.0045 s-1 for UDP-GlcNAc (mutant R260A); 0.0055 s-1 for UDP-GlcNAc (mutant N291A); 0.038 s-1 for UDP-GlcNAc (mutant N198A); 0.093 s-1 for UDP-GlcNAc (mutant S191A); 0.123 s-1 for UDP-GlcNAc (mutant Y105A); 0.72 s-1 for UDP-GlcNAc (wild type enzyme)
Specific activity: 0.000019 µmol/min/mg (mutant N127A); 0.000063 µmol/min/mg (mutant E268A); 0.00026 µmol/min/mg (mutant H18A); 0.00028 µmol/min/mg (mutant Q288A); 0.00043 µmol/min/mg (mutant E125A); 0.00053 µmol/min/mg (mutant T15A); 0.00067 µmol/min/mg (mutant H124A); 0.0023 µmol/min/mg (mutant R260A); 0.0025 µmol/min/mg (mutant S191A); 0.0064 µmol/min/mg (mutant N291A); 0.0135 µmol/min/mg (mutant N198A); 0.071 µmol/min/mg (mutant Y105A); 0.37 µmol/min/mg (wild type enzyme)
Localisation: cytoplasmic membrane
Variants: E125A (amino acid substitution for evaluation of its role in the active site of MurG); E268A (amino acid substitution for evaluation of its role in the active site of MurG); H124A (amino acid substitution for evaluation of its role in the active site of MurG); H18A (amino acid substitution for evaluation of its role in the active site of MurG); N127A (amino acid substitution for evaluation of its role in the active site of MurG); N134A (amino acid substitution for evaluation of its role in the active site of MurG); N198A (amino acid substitution for evaluation of its role in the active site of MurG); N291A (amino acid substitution for evaluation of its role in the active site of MurG); Q288A (amino acid substitution for evaluation of its role in the active site of MurG); R260A (amino acid substitution for evaluation of its role in the active site of MurG); S191A (amino acid substitution for evaluation of its role in the active site of MurG); T15A (amino acid substitution for evaluation of its role in the active site of MurG); Y105A (amino acid substitution for evaluation of its role in the active site of MurG)
Molecular weight: 43000 Da (determined by SDS-PAGE)
pH optimum: 7.5 (MurG activity assay)
pH range: 7.5-9.5
Temperature optimum: 37 °C (MurG activity assay)
Cloning: into the vector pQE60 for expression of MurG in Escherichia coli JM109 cells
Purification: using Ni2+-nitrilotriacetate-agarose
Names used: MurG

Bouhss, A.; Trunkfield, A.; Bugg, T.; Mengin-Lecreulx, D. The biosynthesis of peptidoglycan lipid-linked intermediates (2008), FEMS Microbiol. Rev., 32, 208-233.
Organisms: Escherichia coli
Substrates and products: UDP-N-acetylgalactosamine shows very little donor activity; UDP-N-acetylglucosamine + biotin-labelled lipid I analogue -> ?; UDP-N-acetylglucosamine + Mur2Ac(oyl-L-Ala-gamma-D-Glu-L-Lys-D-Ala-D-Ala)-diphosphoundecaprenol -> UDP + N-acetylglucosamine-(1-4)-Mur2Ac(oyl-L-Ala-gamma-D-Glu-L-Lys-D-Ala-D-Ala)-diphosphoundecaprenol
Activators (+): cardiolipin (the activity of MurG is increased in the presence of cardiolipin); DMSO (high concentration (35%) of dimethylsulfoxide is necessary for maximal enzyme activity)
Inhibitors (-): not inhibited by UMP, nor any other nucleotide diphosphate, UDP-N-acetylgalactosamine fails to show inhibitory activity even at millimolar concentrations; ramoplanin; UDP
KM: 0.0028 mM for biotin-labelled lipid I analogue (in the presence of high concentration (35%) of dimethylsulfoxide); 0.037 mM for biotin-labelled lipid I analogue (in the presence of MgCl2); 0.058 mM for UDP-N-acetylglucosamine (in the presence of MgCl2); 0.15 mM for UDP-N-acetylglucosamine (in the presence of high concentration (35%) of dimethylsulfoxide)
kcat: 0.27 s-1 for UDP-N-acetylglucosamine (in the presence of MgCl2); 0.93 s-1 for UDP-N-acetylglucosamine (in the presence of high concentration (35%) of dimethylsulfoxide)
Molecular weight: 37800 Da (calculated from amino acid sequence)
Purification: Ni2+ affinity column chromatography
Names used: MurG; MurG transferase; translocase II

Trunkfield, A.E.; Gurcha, S.S.; Besra, G.S.; Bugg, T.D. Inhibition of Escherichia coli glycosyltransferase MurG and Mycobacterium tuberculosis Gal transferase by uridine-linked transition state mimics (2010), Bioorg. Med. Chem., 18, 2651-2663.
Organisms: Escherichia coli
Substrates and products: UDP-N-acetylglucosamine + Mur2Ac(oyl-L-Ala-gamma-D-Glu-L-Lys-D-Ala-D-Ala)-diphosphoundecaprenol -> UDP + GlcNAc-(1->4)-Mur2Ac(oyl-L-Ala-gamma-D-Glu-L-Lys-D-Ala-D-Ala)-diphosphoundecaprenol
Metals and ions: Mg2+ (activates)
Inhibitors (-): (1R,3S,3aR,6aS)-3-((S)-1,2-dihydroxyethyl)-N-(2-((((2R,3S,4R,5R)-5-(2,4-dioxo-3,4-dihydropyrimidin-1(2H)-yl)-3,4-dihydroxytetrahydrofuran-2-yl)methyl)amino)-2-oxoethyl)-1-methyl-4,6-dioxo-5-phenyloctahydropyrrolo[3,4-c]pyrrole-1-carboxamide; (1R,3S,3aR,6aS)-3-(2,3-dimethoxyphenyl)-N-[2-({[(2R,3S,4R,5R)-5-(2,4-dioxo-3,4-dihydropyrimidin-1(2H)-yl)-3,4-dihydroxytetrahydrofuran-2-yl]methyl}amino)-2-oxoethyl]-1-methyl-4,6-dioxo-5-phenyloctahydropyrrolo[3,4-c]pyrrole-1-carboxamide; (1R,3S,3aR,6aS)-N-[2-({[(2R,3S,4R,5R)-5-(2,4-dioxo-3,4-dihydropyrimidin-1(2H)-yl)-3,4-dihydroxytetrahydrofuran-2-yl]methyl}amino)-2-oxoethyl]-1-methyl-4,6-dioxo-3,5-diphenyloctahydropyrrolo[3,4-c]pyrrole-1-carboxamide; (1R,3S,3aR,6aS)-N-[2-({[(2R,3S,4R,5R)-5-(2,4-dioxo-3,4-dihydropyrimidin-1(2H)-yl)-3,4-dihydroxytetrahydrofuran-2-yl]methyl}amino)-2-oxoethyl]-3-(2-methoxyphenyl)-1-methyl-4,6-dioxo-5-phenyloctahydropyrrolo[3,4-c]pyrrole-1-carboxamide; (1R,3S,3aR,6aS)-N-[2-({[(2R,3S,4R,5R)-5-(2,4-dioxo-3,4-dihydropyrimidin-1(2H)-yl)-3,4-dihydroxytetrahydrofuran-2-yl]methyl}amino)-2-oxoethyl]-3-(2-methoxyphenyl)-2-methyl-4,6-dioxo-5-phenyloctahydropyrrolo[3,4-c]pyrrole-1-carboxamide; (2S)-N-{[(2R,3S,4R,5R)-5-(2,4-dioxo-3,4-dihydropyrimidin-1(2H)-yl)-3,4-dihydroxytetrahydrofuran-2-yl]methyl}-1-{[(1R,3S,3aR,6aS)-3-(2-methoxyphenyl)-1-methyl-4,6-dioxo-5-phenyloctahydropyrrolo[3,4-c]pyrrol-1-yl]carbonyl}pyrrolidine-2-carboxamide; (2S)-N-{[(2R,3S,4R,5R)-5-(2,4-dioxo-3,4-dihydropyrimidin-1(2H)-yl)-3,4-dihydroxytetrahydrofuran-2-yl]methyl}-1-{[(1R,3S,3aR,6aS)-5-ethyl-3-(2-methoxyphenyl)-1-methyl-4,6-dioxooctahydropyrrolo[3,4-c]pyrrol-1-yl]carbonyl}pyrrolidine-2-carboxamide; 5'-({[(2R,3R,3aR,6aR)-3-carboxy-2-(2,3-dihydroxypropyl)-6a-methyl-4,6-dioxohexahydropyrrolo[3,4-b]pyrrol-5(1H)-yl]acetyl}amino)-5'-deoxyuridine; 5'-({[(2S,3R,3aR,6aR)-3-carboxy-2-(2-methoxyphenyl)-6a-methyl-4,6-dioxohexahydropyrrolo[3,4-b]pyrrol-5(1H)-yl]acetyl}amino)-5'-deoxyuridine; 5'-({[(2S,3R,3aS,6aR)-3-carboxy-2-(2,3-dimethoxyphenyl)-6a-methyl-4,6-dioxohexahydropyrrolo[3,4-b]pyrrol-5(1H)-yl]acetyl}amino)-5'-deoxyuridine; 5'-({[(2S,3R,3aS,6aR)-3-carboxy-2-(2-methoxyphenyl)-6a-methyl-4,6-dioxohexahydropyrrolo[3,4-b]pyrrol-5(1H)-yl]acetyl}amino)-5'-deoxyuridine; 5'-({[(2S,3R,3aS,6aR)-3-carboxy-2-(3,4-dimethoxyphenyl)-6a-methyl-4,6-dioxohexahydropyrrolo[3,4-b]pyrrol-5(1H)-yl]acetyl}amino)-5'-deoxyuridine; 5'-({[(2S,3R,3aS,6aR)-3-carboxy-6a-methyl-4,6-dioxo-2-phenylhexahydropyrrolo[3,4-b]pyrrol-5(1H)-yl]acetyl}amino)-5'-deoxyuridine; 5'-O-(3-{[(1R,3S,3aR,6aS)-3-(2-methoxyphenyl)-1-methyl-4,6-dioxo-5-phenyloctahydropyrrolo[3,4-c]pyrrol-1-yl]methoxy}-3-oxopropanoyl)uridine; 5'-O-(4-{[(1R,3S,3aR,6aS)-3-(2-methoxyphenyl)-1-methyl-4,6-dioxo-5-phenyloctahydropyrrolo[3,4-c]pyrrol-1-yl]methoxy}-4-oxobutanoyl)uridine; 5'-[(1-{[(2R,3R,4R,5S)-3,4-bis(methoxycarbonyl)-5-(2-methoxyphenyl)-2-methylpyrrolidin-2-yl]carbonyl}-L-prolyl)amino]-5'-deoxyuridine; 5'-[(1-{[(2R,3S,4R,5S)-3,4-bis(methoxycarbonyl)-5-(2-methoxyphenyl)-2-methylpyrrolidin-2-yl]carbonyl}-L-prolyl)amino]-5'-deoxyuridine; 5'-{[(3S,4R,5S)-3,4-bis(methoxycarbonyl)-5-(2-methoxyphenyl)-2-methyl-D-prolylglycyl]amino}-5'-deoxyuridine; 5'-{[(3S5'-{[(3S,4R,5S)-3,4-bis(methoxycarbonyl)-2-methyl-5-phenyl-D-prolylglycyl]amino}-5'-deoxyuridine,4R,5S)-3,4-bis(methoxycarbonyl)-2-methyl-5-phenyl-D-prolylglycyl]amino}-5'-deoxyuridine; a transition state mimic is designed for MurG, containing a functionalised proline, linked through the alpha-carboxylic acid, via a spacer, to a uridine nucleoside. A set of 15 functionalised prolines are synthesised, using a convergent dipolar cycloaddition reaction, which are coupled via either a glycine, proline, sarcosine, or diester linkage to the 5'-position of uridine. The library of 18 final compounds are tested as inhibitors of Escherichia coli glycosyltransferase MurG, overview; ramoplanin (90% inhibition at 0.02 mM)
Function: metabolism (glycosyltransferase MurG catalyses the transfer of N-acetyl-D-glucosamine to lipid intermediate I on the bacterial peptidoglycan biosynthesis pathway); docking of transition state analogues into MurG active site, overview
pH optimum: 7.5 (assay at)
Temperature optimum: 35 °C (assay at)
Cloning: gene murG, expression as His6-tagged enzyme in Escherichia coli strain C43
Purification: recombinant His6-tagged enzyme from Escherichia coli strain C43 by nickel affinity chromatography
Application: drug development (MurG is a target for development of antibacterial agents)
Names used: MurG

Michaelis, A.M.; Gitai, Z. Dynamic polar sequestration of excess MurG may regulate enzymatic function (2010), J. Bacteriol., 192, 4597-4605.
Organisms: Escherichia coli
Protein: wild-type strain NCM3722 and diverse modified strains, gene murG
Function: metabolism (MurG is an essential N-acetylglucosaminyl transferase involved in catalyzing the final step of peptidoglycan subunit biosynthesis); MurG becomes polarly localized when expressed at high cellular concentrations, only at levels that saturate MurGs cellular requirement for growth, the polar MurG is not active and polar MurG is dynamic. It can be remobilized when MurG levels drop; physiological function (MurG represents a temporary storage mechanism for excess protein that can later be remobilized into the active pool. Polar MurG can promote polar accumulation of anionic phospholipids)
Localisation: membrane (associated); MurG becomes polarly localized when expressed at high cellular concentrations, only at levels that saturate MurGs cellular requirement for growth, the polar MurG is not active
Variants: E268A (site-directed mutagenesis, in contrast to wild-type MurG, the MurG lipid interaction mutant often localizes to a single pole); L79E/F82E (site-directed mutagenesis, the mutant does not bind anionic phospholipids but can localize to the cell poles)
Names used: MurG

Ezhilarasan, V.; Sharma, O.; Pan, A. In silico identification of potential drug targets in Clostridium difficile R20291: modeling and virtual screening analysis of a candidate enzyme MurG (2012), Med. Chem. Res., 22, 2692-2705.
Organisms: Clostridioides difficile, Clostridioides difficile R20291
Substrates and products: sMurG uses UDP-N-acetylglucosamine as substrate [Clostridioides difficile, Clostridioides difficile R20291]
Inhibitors (-): (1R,3R,3aS,6aR)-1-{[2-({[(2R,3R,4R,5R)-5-(2,4-dioxo-3,4-dihydropyrimidin-1(2H)-yl)-3,4-dihydroxytetrahydrofuran-2-yl] methyl}amino)-2-oxoethyl]carbamoyl}-3-(2-methoxyphenyl)-1-methyl-4,6-dioxo-5-phenyloctahydropyrrolo[3,4-c]pyrrol-2-ium [Clostridioides difficile]; (4R,4aR,5aS,6R,12aS)-4-(dimethylamino)-1,5,10,12,12a-pentahydroxy-6-methyl-3,11-dioxo-3,4,4a,5,5a,6,11,12a- octahydrotetracene-2-carboxamide [Clostridioides difficile]; ({2-[3-(4-methoxybenzyl)-6-(methoxycarbonyl)-3,4,6,7-tetrahydro-5H-imidazo[4,5-c]pyridin-5-yl]-2-oxoethyl}sulfanyl)acetic acid [Clostridioides difficile]; 2-(carboxyethynyl)-3,4-dihydroxybenzoic acid [Clostridioides difficile]; 2-(phosphonooxy)butanoic acid [Clostridioides difficile]; 4-{[(1S,11aS)-5,11-dioxo-7-phenyl-2,3,5,10,11,11a-hexahydro-1H-pyrrolo[2,1-c][1,4]benzodiazepin-1-yl]amino}-4-oxobutanoic acid [Clostridioides difficile]; 5'-deoxy-5'-[(N-{[(2R,3R,4R,5R)-3-(methoxycarbonyl)-5-(2-methoxyphenyl)-2,4-dimethylpyrrolidinium-2-yl]carbonyl}glycyl) amino]uridine [Clostridioides difficile]; inhibitor binding mode, molecular modeling, overview [Clostridioides difficile]; N-({6-[(4-cyano-2-fluorobenzyl)oxy]naphthalen-2-yl}sulfonyl)-D-glutamic acid [Clostridioides difficile]; [1-hydroxy-2-(pyridin-3-yl)ethane-1,1-diyl]bis(phosphonic acid) [Clostridioides difficile]
Function: the active site residue Gln298 plays a critical role in ligand-target interactions, other active site residues like Arg168, Ser198, Arg202, Ser269, and His297 also play roles in binding interactions, docking study, and molecular modeling and structure validation, overview [Clostridioides difficile]
Subunits: structure comparison with the enzyme from Escherichia coli, molecular modeling and structure validation, overview [Clostridioides difficile]
Application: drug development (MurG is a target for drug development to treat diseases caused by Clostridium difficile, an etiologic agent of a variety of gastrointestinal diseases in humans including mild sporadic diarrhea and severe life-threatening pseudomembranous colitis) [Clostridioides difficile]
Names used: MurG [Clostridioides difficile]